SLC27A5 (Homo sapiens): relations recorded in KEGG
Pathway Commons derived these pairs by rule from the database's reactions. Any PMIDs belong to those reactions, and may not test the pair.

SLC27A5 catalyses a step that follows the step catalysed by AACS [PMID 12623130, 16357361, 16868315, 17495600, 17901542]; AARS2; ACAA1 [PMID 6639941, 8584017]; ACOT12 [PMID 6109001, 10479480, 10749848, 11696000, 11980911, 15638818 and 17 more]; ACOT4 [PMID 16940157]; ADPRM; AK3; AWAT2 [PMID 10479480, 10749848, 11980911, 15220349, 15671038, 16106050 and 2 more]; CARNS1; CARS2; CHAT [PMID 1339386, 10479480, 10749848, 10861222, 11980911, 16357361 and 3 more]; CPT1A [PMID 44, 1988962, 3955080, 7551818, 7977144, 8214594 and 45 more]; CPT1B [PMID 44, 1988962, 3955080, 7551818, 7977144, 8214594 and 44 more]; CPT1C [PMID 44, 1988962, 3955080, 7551818, 7977144, 8214594 and 34 more]; CPT2 [PMID 44, 1528846, 1988962, 3955080, 7551818, 7977144 and 35 more]; DARS1; DLAT [PMID 2198287]; ELOVL6 [PMID 10479480, 10749848, 11567032, 11980911, 19505953, 20937905 and 1 more]; ENTPD3; FARSA; FHIT; GARS1; GCAT; GNPAT [PMID 8186247, 9459311, 9536089, 10479480, 10553003, 10749848 and 5 more]; GNPNAT1 [PMID 10479480, 10749848, 11980911, 16357361, 16868315, 17495600 and 2 more].
SLC27A5 catalyses a step that follows the step catalysed by HARS2; IARS1; IARS2; KARS1; LARS2; LPCAT3 [PMID 10479480, 10749848, 11980911, 16243729, 16704971, 16864775 and 7 more]; LPGAT1 [PMID 10479480, 10749848, 11980911, 15485873, 16243729, 16704971 and 2 more]; MARS1; MBOAT1 [PMID 10479480, 10749848, 11980911, 18195019, 18287005, 18458083 and 3 more]; MBOAT7 [PMID 10479480, 10749848, 11980911, 18094042, 18772128]; NARS1; NUDT12 [PMID 3741411, 6884990, 10884298, 12239217, 12543708, 15026425 and 4 more]; NUDT2; NUDT5; NUDT9; PARS2; PDE10A; PDE11A; PDE1A; PDE1B; PDE1C; PDE2A; PDE3A; PDE3B; PDE4A.
SLC27A5 catalyses a step that follows the step catalysed by PDE4B; PDE4C; PDE4D; PDE5A; PDE6A; PDE6B; PDE6C; PDE6D; PDE6G; PDE6H; PDE7A; PDE7B; PDE8A; PDE8B; PDE9A; RARS1; RARS2; SARS1; SARS2; SOAT1 [PMID 6639941, 8049197, 8407899, 9020103, 9756920, 9857049 and 12 more]; TAFAZZIN; TARS2; VARS1; WARS2; YARS2.
SLC27A5 catalyses a step that precedes the step catalysed by AACS [PMID 12623130, 16357361, 16868315, 17495600, 17901542]; AASDHPPT; ACAA1 [PMID 6639941, 8584017]; AWAT2; CARNS1; CPT1A [PMID 16357361, 16868315, 17495600, 17901542]; CPT1B [PMID 16357361, 16868315, 17495600, 17901542]; CPT1C [PMID 16357361, 16868315, 17495600, 17901542]; CPT2 [PMID 16357361, 16868315, 17495600, 17901542]; DLAT; ELOVL6; GCAT; SOAT1.